Type: protein
Organism: Homo sapiens

Curated causal relations that act on it:
CNOT9 (CCR4-NOT transcription complex subunit 9) up-regulates the activity of [this protein] by binding.
  Evidence (PMID 20878056; Homo sapiens, HEK-293 cell): Through interaction analysis of RQCD1 with full-length or partial proteins of [this protein] and GIGYF2, segments corresponding to 620-665th and 667-712th amino acids were identified as potential interacting regions on [this protein] and GIGYF2, respectively, with RQCD1. we found that RQCD1 was required for enhancement of the interaction of Grb10 with [this protein] and GIGYF2

Regulated entity: GIGYF1
Identifier: O75420
Protein name: GRB10-interacting GYF protein 1